# The Homotrimeric Cation Channel (TRIC) Family (TC 1.A.62)

Transporter Classification Database family. Class 1: Channels/Pores; subclass 1.A: α-Type Channels. 14 transport systems.

1.A.62.1.1  The homotrimeric monovalent cation channel, TRIC-A (Mitsugumin-33A; 298 aas; 3-6TMSs; DUF714 domain) (Yazawa et al., 2007). PK+:Na+ = 1.5; impermeable to divalent cations. Animals (Vertebrates and Invertebrates)TRIC-A of Mus musculus (Q3TMP8)
Substrates: sodium(1+), potassium(1+)
Protein: Tmem38a (Q3TMP8) - Trimeric intracellular cation channel type A - Mus musculus (Mouse) - 6 TMS - Sarcoplasmic reticulum membrane / Multi-pass membrane protein
PMIDs: 17611541, 16141072, 15489334
Pfam: PF05197

1.A.62.1.2  The homotrimeric monovalent cation channel, TRIC-B (TMEM38B; Mitsugumin-33B; 292 aas; 7 TMSs; DUF714 domain) (Yazawa et al., 2007). PK+:Na+ = 1.5; impermeable to divalent cations. Apparent subconductance openings provide most of the K+ flux when the SR membrane potential is close to zero (Matyjaszkiewicz et al. 2015). Mutations give rise to osteogenesis imperfecta (OI) in humans, a group of clinically and genetically heterogeneous disorders characterized by decreased bone mass and recurrent bone fractures (Lv et al. 2016).
Example: TRIC-B of Mus musculus (Q9DAV9) [Animals (Vertebrates and Invertebrates)]
Substrates: sodium(1+), potassium(1+)
Protein: Tmem38b (Q9DAV9) - Trimeric intracellular cation channel type B - Mus musculus (Mouse) - 7 TMS - Endoplasmic reticulum membrane / Multi-pass membrane protein
PMIDs: 17611541, 16141072, 19468303, 15489334
Pfam: PF05197

1.A.62.1.3  TMEM38B/TRIC-B of 291 aas and 6 TMSs. Monovalent cation channel required for maintenance of rapid intracellular calcium release. May act as a potassium counter-ion channel that functions in synchrony with calcium release from intracellular stores (Haralambieva et al. 2022). Required for intracellular homeostasis and is responsible for a mild form of recessive osteogenesis imperfecta. TRIC-B is proposed to counterbalance IP3R-mediated Ca2+ release from intracellular stores (Cabral et al. 2016). TMEM38B, whose expression is dependent on BACE2 (TC# 8.A.32.1.2), modulates calcium release from the ER in ocular melanoma, and inhibition of the BACE2/TMEM38B axis could trigger exhaustion of intracellular calcium release while inhibiting tumor progression (He et al. 2021). TMEM38B gene deletions are associated with recessive osteogenesis imperfecta (Ramzan et al. 2021). The promotive effects of TMEM38B in regulating abdominal and intramuscular fat deposition, as well as its post-transcriptional expression inhibition mediated by miR-20b-3p have been reported (Li et al. 2025).
Example: TRIC-B of Homo sapiens
Substrates: calcium(2+), potassium(1+)
Protein: TMEM38B (Q9NVV0) - Trimeric intracellular cation channel type B - Homo sapiens (Human) - 6 TMS - Endoplasmic reticulum membrane / Multi-pass membrane protein

1.A.62.1.4  TRICB1 and TRICB2 of 313 aas and 295 aas, respectively. Yang et al. 2016 presented the structures of TRIC-B1 and TRIC-B2 channels from Caenorhabditis elegans in complex with endogenous phosphatidylinositol-4,5-biphosphate (PtdIns(4,5)P2, also known as PIP2) lipid molecules. The TRIC-B1/B2 proteins and PIP2 assemble into a symmetrical homotrimeric complex. Each monomer contains an hourglass-shaped hydrophilic por within a seven-transmembrane-helix domain. Structural and functional analyses revealed the central role of PIP2 in stabilizing the cytoplasmic gate of the ion permeation pathway and showed a marked Ca2+-induced conformational change in a cytoplasmic loop above the gate. A mechanistic model was proposed to account for the complex gating mechanism of TRIC channels (Yang et al. 2016).
Example: TRICB1/B2 of Caenorhabditis elegans
Substrates: calcium(2+)
Protein: tric-1B.2 (Q9NA73) - Trimeric intracellular cation channel type 1B.2 - Caenorhabditis elegans - 7 TMS
Structures: 5EIK

1.A.62.1.5  Uncharacterized protein of 303 aas and 6 TMSs.
Example: UP of Klebsormidium nitens
Protein: GAQ84144.1 - hypothetical protein KFL_001770300 - Klebsormidium nitens - 6 TMS

1.A.62.2.1  Bacterial TRIC family homologue
Example: TRIC homologue of Gramella forsetii (A0M015) [Bacteria]
Substrates: ion, cation, metabolite
Protein: A0M015 - Membrane protein, UPF0126 - Gramella forsetii (strain KT0803) - 7 TMS - Membrane / Single-pass type I membrane protein
PMIDs: 17107561
Pfam: PF03458

1.A.62.2.2  Uncharacterized protein of 204 aas and 7 TMSs.
Example: UP of Yersinia pestis [Proteobacteria]
Substrates: long-chain fatty acid
Protein: I7MT28 - Uncharacterized protein - Yersinia pestis PY-02 - 7 TMS

1.A.62.2.3  Uncharacterized protein, YicG, of 205 aas and 7 TMSs.
Example: YicG of E. coli
Protein: yicG (P0AGM2) - UPF0126 inner membrane protein YicG - Escherichia coli (strain K12) - 7 TMS - Cell inner membrane / Multi-pass membrane protein

1.A.62.2.4  TRIC family homologue of 213 aas and 7 TMSs; it's high resolution 3-d structure is known (PDB# 5H36). TRIC channels are implicated in Ca2+ signaling and homeostasis. Kasuya et al. 2016 presented crystal structures of two prokaryotic TRIC channels in the closed state and conducted structure-based functional analyses of these channels. Each trimer subunit consists of seven TMSs with two inverted 3 TMS repeats (Silverio and Saier 2011). The electrophysiological, biochemical and biophysical analyses revealed that TRIC channels possess an ion-conducting pore within each subunit, and that trimer formation contributes to the stability of the protein. The symmetrically related TMS2 and TMS5 helices are kinked at conserved glycine clusters, and these kinks are important for channel activity. The kinks in TMS2 and TMS5 generate lateral fenestrations at each subunit interface that are occupied by lipid molecules (Kasuya et al. 2016).
Example: TRIC channel of Rhodobacter spheroides
Substrates: calcium(2+)
Protein: A4WTL9 - Uncharacterized protein - Rhodobacter sphaeroides (strain ATCC 17025 / ATH 2.4.3) - 7 TMS

1.A.62.3.1  Archaeal TRIC family homologue of 205 aas and 7 TMSs. In animals, Ca2+ release from the sarcoplasmic reticulum (SR) or endoplasmic reticulum (ER) is crucial for muscle contraction, cell growth, apoptosis, learning and memory. The eukaryotic TRIC channels are cation channels balancing the SR and ER membrane potentials, and are implicated in Ca2+ signaling and homeostasis. Kasuya et al. 2016 presented crystal structures of two prokaryotic TRIC channels in the closed state and conducted structure-based functional analyses of these channels. Each trimer subunit consists of seven TMSs with two inverted 3 TMS repeats (Silverio and Saier 2011). The electrophysiological, biochemical and biophysical analyses revealed that TRIC channels possess an ion-conducting pore within each subunit, and that trimer formation contributes to the stability of the protein. The symmetrically related TMS2 and TMS5 helices are kinked at conserved glycine clusters, and these kinks are important for channel activity. The kinks in TMS2 and TMS5 generate lateral fenestrations at each subunit interface that are occupied by lipid molecules (Kasuya et al. 2016). TRIC channels are involved in K+ uptake in prokaryotes, and have ion-conducting pores contained within each monomer. In a 2.2-Å resolution K+-bound structure, ion/water densities have been resolved inside the pore (PDB# 5H35) (Su et al. 2017). At the central region, a filter-like structure is shaped by the kinks on the second and fifth transmembrane helices and two nearby phenylalanine residues. Below the filter, the cytoplasmic vestibule is occluded by a plug-like motif attached to an array of pore-lining charged residues (Kasuya et al. 2016). The asymmetric filter-like structure at the pore center of SsTRIC may serve as a basis for the channel to bind and select monovalent cations, K+ and Na+ (Ou et al. 2017).
Example: TRIC homologue of Sulfolobus solfataricus (Q981D4) [Archaea]
Substrates: sodium(1+), potassium(1+)
Protein: Q981D4 - Putative uncharacterized protein - Sulfolobus solfataricus - 7 TMS - Cell inner membrane / Multi-pass membrane protein
Structures: 5H35, 5WTR
PMIDs: 11427726
Pfam: PF03458

1.A.62.3.2  UPF0126 of 7 TMSs. Adjacent to genes encoding a putative oligopeptide ABC uptake permease that controls sporulation and actinorhodin production (TC#3.A.1.5.34) (Shin et al. 2007).
Example: UPF0126 of Streptomyces coelicolor (Q9RKM3) [Actinobacteria]
Substrates: oligopeptide
Protein: SCO4104 (Q9RKM3) - UPF0126 membrane protein SCO4104 - Streptomyces coelicolor (strain ATCC BAA-471 / A3(2) / M145) - 7 TMS - Cell membrane / Multi-pass membrane protein

1.A.62.4.1  Putative TRIC channel protein
Example: Putative TRIC channel of Galdieria sulphuraria [Algae]
Substrates: cation
Protein: Gasu_07770 (M2W844) - Uncharacterized protein - Galdieria sulphuraria (Red alga) - 3 TMS

1.A.62.4.2  Putative TRIC channel protein
Example: Putative TRIC channel of Blastocystis hominis [Stramenopiles]
Substrates: cation
Protein: D8M706 - Singapore isolate B (sub-type 7) whole genome shotgun sequence assembly, scaffold_4 - Blastocystis hominis - 5 TMS

1.A.62.4.3  Putative TRIC channel protein
Example: Putative TRIC channel protein of Acanthamoeba castellanii [Amoeba]
Substrates: cation
Protein: ACA1_035660 (L8HCX2) - Uncharacterized protein - Acanthamoeba castellanii str. Neff - 6 TMS